Pathway figure: PKR-like ER kinase-dependent stress response to protein misfolding in the endoplasmic reticulum of mammalian cells
Paper: The role of glutathione in disulphide bond formation and endoplasmic-reticulum-generated oxidative stress. Seema Chakravarthi, et al. EMBO Rep. 2006 Mar;7(3):271-275. PMC1456887, Figure 2

Caption: PKR-like ER kinase-dependent stress response to protein misfolding in the endoplasmic reticulum of mammalian cells. The unfolded protein response in mammalian cells leads to the activation of the transmembrane kinases, Ire1α, Ire1β, PKR-like ER kinase (PERK) and the transmembrane activating transcription factor 6 (ATF6). The PERK pathway is activated after dissociation of BiP from PERK monomers, causing dimerization and activation of the cytosolic kinase domain. (Note that the role of BiP in this process is unclear ().) This activation leads to the phosphorylation of eIF2α, causing attenuation of translation and thereby alleviating endoplasmic reticulum (ER) stress. However, translation of transcription factor ATF4 is stimulated and, with activation of NF-E2-related factor 2 (Nrf2), leads to an induction of genes involved in amino-acid synthesis. The cellular level of glutathione is increased, which can potentially protect the cell from damage caused by reactive oxygen species (ROS) produced during ER stress. Perturbation of either the PERK or ATF4 pathway leads to an increase in the production of ER-derived ROS.
